Gluconeogenesis
Homo sapiens, MitoCarta3.0 (Rath et al. 2021, PMID:33174596)

Parent terms: is a Carbohydrate metabolism

Members (9):
- SLC25A1 (solute carrier family 25 member 1): (inner membrane)
- PC (pyruvate carboxylase): (matrix)
- MPC1L (mitochondrial pyruvate carrier 1 like): (inner membrane)
- SLC25A11 (solute carrier family 25 member 11): (inner membrane)
- MPC2 (mitochondrial pyruvate carrier 2): (inner membrane)
- SLC25A10 (solute carrier family 25 member 10): (inner membrane)
- PCK2 (phosphoenolpyruvate carboxykinase 2, mitochondrial): (matrix)
- MPC1 (mitochondrial pyruvate carrier 1): (inner membrane)
- MDH2 (malate dehydrogenase 2): (matrix)
